ACKR2
Organism: Homo sapiens
Identifier: O00590
Protein name: Atypical chemokine receptor 2

Regulation collected from pathway and interaction resources:
1. CCL2 (C-C motif chemokine 2) acts on ACKR2 [CellChatDB, CellPhoneDB, CellTalkDB, DLRP, Fantom5, HINT, HPRD, ICELLNET, InnateDB, Ramilowski2015, SPIKE, connectomeDB2020, iTALK; PMID 9364936, 9405404, 26740381, 22633458, 10699158, 16189514]
2. CCL3L1 (C-C motif chemokine 3-like 1) acts on ACKR2 [CellChatDB, CellTalkDB, Cellinker, Fantom5, HPRD, ICELLNET, Ramilowski2015, connectomeDB2020, iTALK; PMID 26740381, 10364178, 29637711, 22633458, 10699158, 25297873]
3. CCL13 (C-C motif chemokine 13) activates ACKR2 [CellChatDB, CellPhoneDB, CellTalkDB, DLRP, EMBRACE, Fantom5, HPRD, ICELLNET, InnateDB, KEGG, Ramilowski2015, SPIKE, connectomeDB2020, iTALK; PMID 26740381, 9405404, 22633458, 10699158, 16189514]
4. CCL17 (C-C motif chemokine 17) acts on ACKR2 [CellChatDB, CellTalkDB, Cellinker, ICELLNET, LRdb, connectomeDB2020; PMID 26740381, 10699158, 29637711, 22633458, 25297873]
5. CCL22 (C-C motif chemokine 22) acts on ACKR2 [Baccin2019, CellChatDB, CellTalkDB, Cellinker, ICELLNET, LRdb, connectomeDB2020; PMID 26740381, 10699158, 29637711, 22633458, 25297873]
6. CCL4 (C-C motif chemokine 4) acts on ACKR2 [CellChatDB, CellPhoneDB, CellTalkDB, DLRP, EMBRACE, Fantom5, HPRD, ICELLNET, InnateDB, Ramilowski2015, connectomeDB2020, iTALK; PMID 26740381, 29637711, 9405404, 22633458, 10699158]
7. CCL5 (C-C motif chemokine 5) acts on ACKR2 [CellChatDB, CellPhoneDB, CellTalkDB, DLRP, Fantom5, HPRD, ICELLNET, InnateDB, Ramilowski2015, SPIKE, connectomeDB2020, iTALK; PMID 26740381, 9405404, 22633458, 10699158, 16189514]
8. CCL7 (C-C motif chemokine 7) acts on ACKR2 [CellChatDB, CellPhoneDB, CellTalkDB, DLRP, EMBRACE, Fantom5, HPRD, ICELLNET, InnateDB, Ramilowski2015, STRING, connectomeDB2020, iTALK; PMID 26740381, 9364936, 9405404, 22633458, 10699158]
9. CCL11 (Eotaxin) acts on ACKR2 [CellChatDB, CellPhoneDB, CellTalkDB, DLRP, EMBRACE, Fantom5, HPRD, ICELLNET, InnateDB, Ramilowski2015, connectomeDB2020, iTALK; PMID 26740381, 10699158, 9405404, 22633458]
10. CCL14 (C-C motif chemokine 14) acts on ACKR2 [CellChatDB, CellPhoneDB, CellTalkDB, DLRP, Fantom5, HPRD, ICELLNET, InnateDB, Ramilowski2015, connectomeDB2020, iTALK; PMID 26740381, 9660793, 9405404, 22633458]
11. CCL3 (C-C motif chemokine 3) acts on ACKR2 [CellChatDB, CellPhoneDB, CellTalkDB, Fantom5, HPRD, ICELLNET, InnateDB, Ramilowski2015, connectomeDB2020, iTALK; PMID 26740381, 9405404, 22633458, 10699158]
12. CCL8 (C-C motif chemokine 8) activates ACKR2 [CellChatDB, CellPhoneDB, CellTalkDB, DLRP, EMBRACE, Fantom5, HPRD, ICELLNET, InnateDB, KEGG, Ramilowski2015, connectomeDB2020, iTALK; PMID 26740381, 9405404, 22633458, 10699158]
13. CCL24 (C-C motif chemokine 24) acts on ACKR2 [CellChatDB, CellTalkDB, Cellinker, ICELLNET, LRdb; PMID 26740381, 10699158, 22633458]
14. CCL27 (C-C motif chemokine 27) acts on ACKR2 [CellTalkDB, Cellinker, Fantom5, HINT, HPRD, Ramilowski2015, STRING, connectomeDB2020, iTALK; PMID 10725697, 10725696, 11821900]
15. CCL19 (C-C motif chemokine 19) activates ACKR2 [CellTalkDB, Cellinker, Fantom5, HPRD, KEGG, Ramilowski2015, SPIKE, connectomeDB2020, iTALK; PMID 10706668, 16189514]
16. CCL21 (C-C motif chemokine 21) activates ACKR2 [CellTalkDB, Fantom5, HPRD, KEGG, Ramilowski2015, SPIKE, connectomeDB2020, iTALK; PMID 10706668, 16713569]
17. CCL23 (C-C motif chemokine 23) acts on ACKR2 [CellTalkDB, ICELLNET, LRdb; PMID 10699158, 22633458]
18. CCL28 (C-C motif chemokine 28) activates ACKR2 [CellTalkDB, Cellinker, EMBRACE, Fantom5, HPRD, Ramilowski2015, STRING, Wang, connectomeDB2020, iTALK; PMID 10781587, 28843907]
19. CCL4L1 (C-C motif chemokine 4-like) acts on ACKR2 [Cellinker, EMBRACE, ICELLNET; PMID 29637711, 22633458]
20. CCL25 (C-C motif chemokine 25) activates ACKR2 [CellTalkDB, Cellinker, EMBRACE, Fantom5, HPRD, KEGG, Ramilowski2015, connectomeDB2020, iTALK; PMID 10706668]
21. CCL26 (C-C motif chemokine 26) acts on ACKR2 [CellChatDB, Cellinker; PMID 26740381]
22. Signalling regulators without a cited paper, each activates ACKR2: CCL1, SCYL1 [KEGG]

Intercellular roles and location: cell surface, extracellular, intracellular, plasma membrane, receptor, transmembrane